MNXR191467: L-tryptophan:FADH2 oxidoreductase (5-halogenating)

Reaction: FADH2 (MNXM1105762) + 3 H(+) (MNXM1) + O2 (MNXM735438) + chloride (MNXM735978) + L-tryptophan (MNXM741553) = FAD (MNXM1364149) + 5-chloro-L-tryptophan (MNXM8166) + 2 H2O (WATER)
Mass and charge balanced.
Compounds:
- FADH2 (MNXM1105762; chebi:58307), C27H33N9O15P2, charge -2, SMILES CC1=CC2=C(C=C1C)N(C[C@H](O)[C@H](O)[C@H](O)COP(=O)([O-])OP(=O)([O-])OC[C@H]1O[C@@H](N3C=NC4=C3N=CN=C4N)[C@H](O)[C@@H]1O)C1=C(N2)C(=O)NC(=O)N1
- H(+) (MNXM1; mnx:PROTON), H, charge 1, SMILES [H+]
- O2 (MNXM735438; chebi:15379), O2, charge 0, SMILES O=O
- chloride (MNXM735978; chebi:17996), Cl, charge -1, SMILES [Cl-]
- L-tryptophan (MNXM741553; chebi:57912), C11H12N2O2, charge 0, SMILES [NH3+][C@@H](CC1=CNC2=C1C=CC=C2)C(=O)[O-]
- FAD (MNXM1364149; chebi:57692), C27H33N9O15P2, charge 0, SMILES CC1=CC2=C(C=C1C)N(C[C@H](O)[C@H](O)[C@H](O)COP(=O)(O)OP(=O)(O)OC[C@H]1O[C@@H](N3C=NC4=C3N=CN=C4N)[C@H](O)[C@@H]1O)C1=NC(=O)NC(=O)C1=N2
- 5-chloro-L-tryptophan (MNXM8166; chebi:139332), C11H11ClN2O2, charge 0, SMILES [NH3+][C@@H](CC1=CNC2=C1C=C(Cl)C=C2)C(=O)[O-]
- H2O (WATER; mnx:WATER), H2O, charge 0, SMILES [H]O[H]
EC numbers: 1.14.19.58 (tryptophan 5-halogenase)

The same reaction in each source database:
- KEGG R12031 (L-tryptophan:FADH2 oxidoreductase (5-halogenating)): L-Tryptophan + FADH2 + Cl- + Oxygen + H+ <=> 5-Chloro-L-tryptophan + FAD + 2 H2O
- MetaCyc RXN-11104: L-tryptophan + dioxygen + chloride + FADH2 => 5-chloro-L-tryptophan + FAD + 2 H2O
- Rhea 55896: L-tryptophan + FADH2 + chloride + O2 = 5-chloro-L-tryptophan + FAD + 2 H2O
- ModelSEED rxn42431: O2 + L-Tryptophan + H+ + Cl- + FADH2 = 2 H2O + FAD + 5-chloro-L-tryptophan
